MNXR202294: reaction in the MetaNetX namespace

Reaction: reduced [NADPH--hemoprotein reductase] (MNXM1090405) + erinacol (MNXM1378760) + O2 (MNXM735438) = oxidized [NADPH--hemoprotein reductase] (MNXM1090406) + cyathadiol (MNXM1378761) + H2O (WATER)
Not balanced or not checked.
Compounds:
- reduced [NADPH--hemoprotein reductase] (MNXM1090405; rheaG:11964)
- erinacol (MNXM1378760; chebi:194345), C20H32O, charge 0, SMILES CC1=C[C@H](O)[C@]2(C)CC[C@@]3(C)CCC(C(C)C)=C3[C@H]2CC1
- O2 (MNXM735438; chebi:15379), O2, charge 0, SMILES O=O
- oxidized [NADPH--hemoprotein reductase] (MNXM1090406; rheaG:11965)
- cyathadiol (MNXM1378761; chebi:194346), C20H32O2, charge 0, SMILES CC(C)C1=C2[C@H]3CCC(CO)=C[C@H](O)[C@]3(C)CC[C@@]2(C)CC1
- H2O (WATER; mnx:WATER), H2O, charge 0, SMILES [H]O[H]

The same reaction in each source database:
- Rhea 75559: erinacol + reduced [NADPH--hemoprotein reductase] + O2 = cyathadiol + oxidized [NADPH--hemoprotein reductase] + H2O + H(+)
